Source: MetaCyc pathway diagram

Processes:
1. H2O + β-D-fructose 1,6-bisphosphate => F6P + phosphate
   catalysed by: Fbp (needs or is activated by sulfate, phosphoenolpyruvate, citrate, Mg2+) (inhibited by β-D-fructose 2,6-bisphosphate, AMP, β-D-glucose 6-phosphate, phosphoenolpyruvate); fructose-1,6-bisphosphatase [cytoplasm]; fructose-1,6-bisphosphatase 1; PhoA; fructose-1,6-bisphosphatase 2; FBPase [chloroplast stroma]; YbhA; GlpX (needs or is activated by phosphoenolpyruvate, Mn2+) (inhibited by phosphate, ADP, Li+); Fbp; D-fructose 1,6-bisphosphatase class 2/sedoheptulose 1,7-bisphosphatase (inhibited by AMP); YggF (needs or is activated by L-dithiothreitol, Mn2+) (inhibited by phosphate, ATP, potassium chloride, Li+)
2. F6P + ATP => ADP + H+ + β-D-fructose 1,6-bisphosphate
   catalysed by: PFK-B; PFK-A; PFK II (inhibited by phosphoenolpyruvate, ADP, 2-phosphoglycolate, 13-DPG); PfkA (needs or is activated by GDP, ADP, Mg2+, F6P) (inhibited by phosphoenolpyruvate); PfkA; PfkB (needs or is activated by Mg2+) (inhibited by K+, phosphate, β-D-fructose 1,6-bisphosphate, ATP); cytosolic 6-phosphofructokinase (inhibited by ATP); chloroplastic 6-phosphofructokinase [chloroplast] (inhibited by phosphoenolpyruvate [chloroplast], 2-phosphoglycolate [chloroplast], 2-phospho-D-glycerate [chloroplast], ATP [chloroplast], 3-phospho-D-glycerate [chloroplast]); PSK I [plastid] (needs or is activated by phosphate [plastid]) (inhibited by 2-phospho-D-glycerate [plastid], 2-phosphoglycolate [plastid], 13-DPG [plastid], phosphoenolpyruvate [plastid], ADP [plastid]); 6-phosphofructokinase (needs or is activated by F6P [leucoplast], citrate [leucoplast]) (inhibited by ATP [leucoplast], 3-phospho-D-glycerate [leucoplast], ADP [leucoplast], phosphoenolpyruvate [leucoplast], 2-phospho-D-glycerate [leucoplast], sodium sulfate [leucoplast]); PFK-C
3. β-D-fructose 1,6-bisphosphate <=> DHAP + D-glyceraldehyde 3-phosphate
   catalysed by: cytosolic fructose-bisphosphate aldolase; FbaB; Fba; fructose-1,6-biphosphate aldolase; FbaA; FbaB (needs or is activated by citrate) (inhibited by borohydride); chloroplastic fructose-bisphosphate aldolase [chloroplast]; D-fructose 1,6-bisphosphate aldolase; 6-deoxy-5-ketofructose 1-phosphate synthase; fructose-bisphosphate aldolase A; fructose-1,6-phosphate aldolase (inhibited by DHAP); cytosolic fructose-1,6-bisphosphate aldolase (inhibited by ADP, D-ribose 5-phosphate, AMP, ATP); fructose-bisphosphate aldolase B; fructose-bisphosphate aldolase; Fba (needs or is activated by citrate); FbaA (needs or is activated by ammonium, Zn2+, K+) (inhibited by EDTA, Ni2+); fructose-bisphosphate aldolase C; Fba (inhibited by EDTA); cytosolic fructose-1,6-biphosphate aldolase (needs or is activated by D-ribose 5-phosphate) (inhibited by phosphoenolpyruvate, D-gluconate 6-phosphate, L-dehydro-ascorbate)
4. DHAP <=> D-glyceraldehyde 3-phosphate
   catalysed by: cytosolic triose phosphate isomerase (inhibited by 2-phosphoglycolate, α-D-glucopyranose 1-phosphate, β-D-fructose 1,6-bisphosphate, citrate, 2,3-diphospho-D-glycerate, 2-phospho-D-glycerate, β-D-glucose 6-phosphate, succinate, phosphoenolpyruvate, chloroacetol-phosphate, 3-phospho-D-glycerate, F6P, ATP); TpiA; cpTPI [chloroplast] (inhibited by arsenate [chloroplast], p-hydroxymercuribenzoate [chloroplast], 2-phospho-D-glycerate [chloroplast], copper sulfate [chloroplast], iodoacetate [chloroplast]); At3g55440 (inhibited by GSSG); TIM; Pgk; TpiA (inhibited by 2-phosphoglycolate); cTPI (inhibited by 2-phosphoglycolate, p-hydroxymercuribenzoate, iodoacetate, copper sulfate, arsenate)
5. D-glyceraldehyde 3-phosphate + phosphate + NAD+ <=> NADH + H+ + 13-DPG
   catalysed by: testis-specific glyceraldehyde-3-phosphate dehydrogenase; GapC (inhibited by ADP, cyclic-AMP, phosphoenolpyruvate, NADH, β-D-fructose 1,6-bisphosphate, AMP, ATP); GAPDH; GAPDH (inhibited by 2,3-diphospho-D-glycerate, NADH); NAD-dependent glyceraldehyde-3-phosphate dehydrogenase [chloroplast]; Gap; glyceraldehyde 3-phosphate dehydrogenase (inhibited by Hg2+, iodoacetamide, p-chloromercuribenzoate, Cu2+); GapA; glyceraldehyde 3-phosphate dehydrogenase; glyceraldehyde-3-phosphate dehydrogenase; GapA (needs or is activated by arsenate) (inhibited by iodoacetate); Gap (inhibited by arsenate, L-glyceraldehyde 3-phosphate, D-glyceraldehyde 3-phosphate)
6. 13-DPG + ADP <=> 3-phospho-D-glycerate + ATP
   catalysed by: Pgk; phosphoglycerate kinase; cytosolic 3-phosphoglycerate kinase (inhibited by ATP); PRP 2; phosphoglycerate kinase 2; plastidic 3-phosphoglycerate kinase [chloroplast] (inhibited by ATP [chloroplast])
7. 3-phospho-D-glycerate <=> 2-phospho-D-glycerate
   catalysed by: cytosolic cofactor-independent phosphoglycerate mutase; Pgm (needs or is activated by Mg2+, Co2+, Mn2+); cytoplasmic 2,3-bisphosphoglycerate-independent phosphoglycerate mutase; plastidic cofactor-independent phosphoglycerate mutase [plastid]; iPGM (needs or is activated by Mg2+); PgmI; phosphoglycerate mutase; GpmM; 2,3-bisphosphoglycerate-independent phosphoglycerate mutase 2; 2,3-bisphosphoglycerate-independent phosphoglycerate mutase 1
8. 3-phospho-D-glycerate <=> 2-phospho-D-glycerate
   catalysed by: 2,3-bisphosphoglycerate-dependent phosphoglycerate mutase; BPGM; ApgM; PGAM-B; PGAM (needs or is activated by 2,3-diphospho-D-glycerate) (inhibited by 2-phospho-D-glycerate); GpmA (needs or is activated by 2,3-diphospho-D-glycerate) (inhibited by vanadate, phosphate, K+); PGAM-M; YKL152C
9. 2-phospho-D-glycerate <=> H2O + phosphoenolpyruvate
   catalysed by: LOS2 [cytoplasm]; Eno; Eno (needs or is activated by Mg2+) (inhibited by fluoride); plastidic enolase [chloroplast] (needs or is activated by Mg2+ [chloroplast]) (inhibited by fluoride [chloroplast], 2-phosphoglycolate [chloroplast], Ni2+ [chloroplast], diphosphate [chloroplast], Ca2+ [chloroplast]); Eno (needs or is activated by Mg2+, Mn2+) (inhibited by citrate, D-threo-isocitrate); enolase; Hev b9; Eno (needs or is activated by Mg2+) (inhibited by acidulated phosphate fluoride, fluoride); MBP-1; Eno (needs or is activated by Mg2+) (inhibited by fluoride, phosphate); cytosolic enolase (needs or is activated by Mg2+) (inhibited by Ca2+, 2-phosphoglycolate, fluoride, diphosphate, Ni2+); MSE; NSE
10. H+ + phosphoenolpyruvate + ADP <=> pyruvate + ATP
   catalysed by: cytosolic pyruvate kinase (needs or is activated by K+, Mg2+) (inhibited by glu, β-D-fructose 1,6-bisphosphate, ATP); Pyk; Pyk (needs or is activated by β-D-fructose 1,6-bisphosphate, Mg2+); plastidic pyruvate kinase (needs or is activated by K+ [leucoplast], Mg2+ [leucoplast], phosphate [leucoplast], UDP [leucoplast], CMP [leucoplast], asp [leucoplast], GMP [leucoplast], 3-phospho-D-glycerate [leucoplast], AMP [leucoplast], GDP [leucoplast], trp [leucoplast]) (inhibited by citrate [leucoplast], oxalate [leucoplast], Ca2+ [leucoplast], Ni2+ [leucoplast], fumarate [leucoplast], ATP [leucoplast]); CTHBP; Pyk (needs or is activated by Co2+, phosphoenolpyruvate, Mn2+, Mg2+); cytosolic pyruvate kinase (needs or is activated by asp, K+, Mg2+) (inhibited by quercetin, glu, rutin, oxalate); pyruvate kinase R/L; pyruvate kinase; pyruvate kinase (needs or is activated by glucose-1,6-bisphosphate, cyclic-AMP, Mn2+, Mg2+, β-D-fructose 1,6-bisphosphate) (inhibited by ala, ATP, Ca2+, ADP); PykF (needs or is activated by β-D-fructose 1,6-bisphosphate, Ca2+, K+, Mg2+) (inhibited by succinyl-CoA, GTP, ATP, Ca2+); PykF (needs or is activated by ammonium, β-D-fructose 1,6-bisphosphate, Mg2+, Mn2+, K+) (inhibited by phosphate); plastidic pyruvate kinase (pyruvate kinase β subunit, pyruvate kinase α subunit) (needs or is activated by K+ [plastid], Mg2+ [plastid], D-gluconate 6-phosphate [plastid]) (inhibited by 2-oxoglutarate [plastid], citrate [plastid], oxalate [plastid]); PykA (needs or is activated by D-glucose 6-phosphate, K+, Mg2+, AMP, D-ribose 5-phosphate) (inhibited by phosphate)
11. ATP + pyruvate + H2O => phosphate + 2 H+ + AMP + phosphoenolpyruvate
   catalysed by: pyruvate, water dikinase; PpsA (needs or is activated by Mg2+) (inhibited by ADP, oxalate, phosphoenolpyruvate, p-hydroxymercuribenzoate, oxaloacetate, AMP, 2-oxoglutarate, fluoride)
12. F6P <=> D-glucopyranose 6-phosphate
   catalysed by: PHI [amyloplast] (inhibited by D-ribulose 5-phosphate [amyloplast], Hg2+ [amyloplast], Zn2+ [amyloplast], D-ribose 5-phosphate [amyloplast], Cd2+ [amyloplast], Ni2+ [amyloplast], D-gluconate 6-phosphate [amyloplast], Sr2+ [amyloplast]); Pgi (inhibited by phosphoenolpyruvate, D-gluconate 6-phosphate); PgiA (inhibited by β-D-fructofuranose 1-phosphate, β-D-fructose 1,6-bisphosphate, α-D-mannopyranose 6-phosphate); Pgi; Pgi (inhibited by D-gluconate 6-phosphate); cytosolic glucose-6-phosphate isomerase [cytoplasm]; plastidic phosphoglucose isomerase [plastid]; SA-36; glucose-6-phosphate isomerase; FruI

The pathway described above is: glycolysis I (from glucose 6-phosphate)

Identifier: GLYCOLYSIS
